SynGO synapse annotation of Ctnnd2
Organism: Rattus norvegicus
Type: Gene Ontology causal activity model
Rationale: Conclusion: CTNND2; NPRAP is a protein that structurally couples AMPARs to cadherins via the GRIP1 (possibly GRIP2) proteins. Fig.1: "Formation of GluR2-ABP/GRIP-NPRAP-cadherin complexes in vitro and in vivo." Fig.5: "PSD enrichment and interaction of endogenous NPRAP with N-cadherin and the scaffolding proteins ABP, GRIP, and PSD-95 in brain and synaptosomal fractions." Fig.6: "Exogenous NPRAP recruits ABP to spines of cultured neurons dependent on the PDZ binding site" Fig.7: "Dominant-negative NPRAP constructs decrease cell surface endogenous AMPAR" Note: a term "NT localization to PSD" would have made sense here, but the data in Fig.7 does not really allow for this.. Experimental description: - "Rat hippocampal neurons in low-density culture ..."
Gene products: Ctnnd2

Annotated activities:
1. activity of Ctnnd2 [PMID 17687028]
   part of: regulation of postsynaptic membrane neurotransmitter receptor levels (occurs in glutamatergic synapse (part of hippocampal formation)) [PMID 17687028]